gamma-Hydroxy-3-pyridinebutanoate (cpd20833) in ModelSEED biochemistry

formula C9H10NO3, charge -1, mass 181.0; SMILES O=C([O-])CCC(O)c1cccnc1; InChIKey STZOZPPVGWNSMC-UHFFFAOYSA-M

Synonyms: 4-(3-pyridyl)-4-hydroxybutyric acid; 4-hydroxy-4-(3-pyridyl)-butanoate; 4-hydroxy-4-(3-pyridyl)-butanoic acid; gamma-(3-pyridyl)-gamma-hydroxybutyric acid

KEGG C19579; MetaCyc CPD-3193

Formed in:
- 5-(3-Pyridyl)-2-hydroxytetrahydrofuran => gamma-Hydroxy-3-pyridinebutanoate (rxn16276)
- 1-(3-Pyridinyl)-1,4-butanediol => gamma-Hydroxy-3-pyridinebutanoate (rxn16277)
Consumed in:
- gamma-Hydroxy-3-pyridinebutanoate => 2 H+ + 3-Succinoylpyridine (rxn26790)
- gamma-Hydroxy-3-pyridinebutanoate <=> H2O + 4-(3-pyridyl)-3-butenoate (rxn26791)
- gamma-Hydroxy-3-pyridinebutanoate + Acceptor <=> 3-Succinoylpyridine + Donor-H2 (rxn43158)